Ommochrome biosynthesis in Aedes aegypti (Yellowfever mosquito) (Culex aegypti)

Class: Pigment biosynthesis

Member: Tryptophan 2,3-dioxygenase, gene AAEL000428, UniProt Q17P71, EC 1.13.11.11
  L-tryptophan + O2 = N-formyl-L-kynurenine [RHEA:24536] PMID:17212352
  Cofactors: heme
  Regulation: Stimulated by low concentrations of hydrogen peroxide (5 uM), ascorbate (0.1-0.3 mM), and sodium hydrosulfite (0.1 mM). Inhibited by high concentrations of hydrogen peroxide (0.1 mM), ascorbate (10 mM), and sodium hydrosulfite (1 mM).
  Evidence for the pathway: by sequence model
